Transport systems of one family in the Transporter Classification Database (P-P-bond-hydrolysis-driven transporters).

The peroxisomal importing translocon with receptors: Pex5p and Pex7p; and receptor facilitator: Pex4p. Peroxisomal biogenesis factor PEX26 is a membrane anchor for the multi-subunit PEX1-PEX6 protein complex that controls ubiquitination and dislocation of PEX5 cargo receptors for peroxisomal matrix protein import. PEX26 associates with the peroxisomal translocation pore via PEX14 (Guder et al. 2018). Luminal peroxisomal proteins are imported from the cytosol by mobile receptors, which then recycle back to the cytosol by a poorly understood process (Feng et al. 2022). Recycling requires receptor modification by a membrane-embedded ubiquitin ligase complex comprising three RING finger domain-containing proteins (Pex2, Pex10 and Pex12). Feng et al. 2022 reported a cryo-EM structure of the ligase complex, which together with biochemical and in vivo experiments reveals its function as a retrotranslocation channel for peroxisomal import receptors. Each subunit of the complex contributes five transmembrane segments that co-assemble into an open channel. The three ring finger domains form a cytosolic tower, with ring finger 2 (RF2) positioned above the channel pore. The N terminus of a recycling receptor is inserted from the peroxisomal lumen into the pore and monoubiquitylated by RF2 to enable extraction into the cytosol. If recycling is compromised, receptors are polyubiquitylated by the concerted action of RF10 and RF12 and degraded. This polyubiquitylation pathway also maintains the homeostasis of other peroxisomal import factors. Thus, a crucial step during peroxisomal protein import is clarified, and it explains why mutations in the ligase complex cause human disease (Feng et al. 2022). Pore forming insertion of PEX5 into horizontal lipid bilayer has been demonstrated (Blum et al. 2023). Defects in peroxisomal biogenesis proteins (peroxins (PEXs)) cause disease. PEX7 binds proteins containing a type 2 peroxisomal targeting signal (PTS2) to enable their import from the cytosol into peroxisomes. Yeast and human cells have PEX39, a cytosolic peroxin that facilitates the import of PTS2-containing proteins by binding PEX7 and stabilizing its interaction with cargo proteins containing a PTS2. PEX39 and PEX13, a peroxisomal membrane translocon protein, both possess an (R/K)PWE motif necessary for PEX7 binding. Handover of PEX7 from PEX39 to PEX13 via these motifs provides a new paradigm for peroxisomal protein import and biogenesis. Thus, PEX39 and (R/K)PWE motifs facilitate the import of PTS2-containing proteins (Chen et al. 2025).
Example: The peroxisomal translocon of Homo sapiens Pex1p (Peroxisomal AAA-type ATPase) (O43933) Pex2p (Peroxisome assembly factor 1, PAF1; RING finger protein) (P28328) Pex4p (183 aas; 0-1 TMS) (P29340) (Saccharomyces cerevisiae) Pex5p (639 aas; 0-1 TMS) (O09012) (mouse) Pex6p (Peroxisomal AAA-type ATPase) (Q13608) Pex7p (323 aas; 0-2 TMSs) (O00628) Pex10p (326 aas; 3-5 TMSs) (O60683) Pex12p (359 aas; 2-4 TMSs) (O00623) Pex13p (403 aas; 1-2 TMSs) (Q92968) Pex14p (377 aas; 0-1 TMS) (O75381) Pex26 (305 aas; 5-6 TMSs) (Q7Z412) Uba1 (Ubc9; UbcE9; Ube21) (158aas; 0 TMSs) (P63279) Ubc4 (UbD2/E2) (147aas; 0 TMSs) (P62837) [Animals]
Substrates: protein polypeptide chain
Proteins: PEX12 (O00623) - Peroxisome assembly protein 12 - Homo sapiens (Human) - 2 TMS - Peroxisome membrane / Multi-pass membrane protein; PEX7 (O00628) - Peroxisomal targeting signal 2 receptor - Homo sapiens (Human); Pex5 (O09012) - Peroxisomal targeting signal 1 receptor - Mus musculus (Mouse) - Cytoplasm / Peripheral membrane protein; PEX1 (O43933) - Peroxisomal ATPase PEX1 - Homo sapiens (Human) - 1 TMS - Cytoplasm; PEX10 (O60683) - Peroxisome biogenesis factor 10 - Homo sapiens (Human) - 2 TMS - Peroxisome membrane / Peripheral membrane protein; PEX14 (O75381) - Peroxisomal membrane protein PEX14 - Homo sapiens (Human) - Peroxisome membrane / Peripheral membrane protein / Cytoplasmic side; PEX2 (P28328) - Peroxisome biogenesis factor 2 - Homo sapiens (Human) - 2 TMS - Peroxisome membrane / Multi-pass membrane protein; PEX4 (P29340) - Ubiquitin-conjugating enzyme E2 PEX4 - Saccharomyces cerevisiae (strain ATCC 204508 / S288c) (Baker's yeast) - Peroxisome; PEX6 (Q13608) - Peroxisomal ATPase PEX6 - Homo sapiens (Human) - Cytoplasm; PEX26 (Q7Z412) - Peroxisome assembly protein 26 - Homo sapiens (Human) - Peroxisome membrane / Single-pass type II membrane protein; PEX13 (Q92968) - Peroxisomal membrane protein PEX13 - Homo sapiens (Human) - 3 TMS - Peroxisome membrane / Single-pass membrane protein; UBE2I (P63279) - SUMO-conjugating enzyme UBC9 - Homo sapiens (Human) - Nucleus; UBE2D2 (P62837) - Ubiquitin-conjugating enzyme E2 D2 - Homo sapiens (Human); PEX39 (Q5I0X4) - Peroxisomal biogenesis factor 39 - Homo sapiens (Human) - Peroxisome
Structures: 2W84, 2W85, 4BXU, 2Y9M, 2Y9P, 4BWF, 1UR6, 1W4U, 2CLW, 2ESK, 2ESO, 2ESP, 2ESQ, 3A33, 3JVZ, 3JW0, 3L1Y, 3TGD, 3ZNI, 4A49, 4A4B, 4A4C, 4AUQ, 4DDG, 4LDT, 4V3K, 4V3L, 4WZ3, 1A3S, 1KPS, 1Z5S, 2GRN, 2GRO, 2GRP, 2GRQ, 2GRR, 2O25, 2PE6, 2PX9, 2XWU, 3A4S, 3UIN, 3UIO, 3UIP, 4Y1L, 5D0K, 5D0M, 5D1K, 5D1L, 5D1M, 4W5V, 5D2M, 4DDI, 5EDV, 5MNJ, 5ULF, 5ULH, 5ULK, 5VZW, 5ZBU, 6HPR, 6SQO, 6SQR, 6SQS, 6TTU, 6W7Z, 6W9D, 5F6D, 5F6E, 5F6U, 5F6V, 5F6W, 5F6X, 5F6Y, 5FQ2, 6SYF
OMIM: 202370, 214100, 601539, 602859, 601758, 215100, 266500, 601757, 601791, 266510, 602136, 170993, 601789, 601498, 608666
PMIDs: 9683594, 9700193, 14702039, 16710414, 15489334, 10704444, 11390669, 19105186, 9090384, 9632816, 10562279, 1326082, 9169869, 17322287, 9090383, 9090381, 10673331, 12522768, 9653144, 10212238, 17081983, 15146459, 19413330, 19608861, 19197237, 9288097, 16141072, 9398848, 9398847, 9539740, 11439091, 12690205, 12853948, 12717447, 17370265, 17525332, 1546315, 10891359, 16421571, 1426230, 10528859, 10441330, 8858165, 10441568, 10332040, 8670792, 8940266, 10408779, 11355018, 12851857, 15461802, 10591208

The peroxin complex for the import of proteins into the matrix of peroxisomes (Prestele et al., 2010). Note: PexII has five paralogues, PexIIA-E.
Example: Peroxin (PEX) complex of Arabidopsis thaliana Pex1 (Q9LJ64) Pex2 (Q9XIB6) Pex3 (Q9XIL9) Pex4 (O81765) Pex5 (Q9FMA3) Pex6 (Q8RY16) Pex7 (Q9LP54) Pex10 (Q9SYU4) Pex11A (Q9FZF1) Pex12 (Q9M841) Pex13 (Q9SRR0) Pex14 (Q9FE40) [Plants]
Substrates: protein polypeptide chain
Proteins: PEX5 (Q9FMA3) - Peroxisome biogenesis protein 5 - Arabidopsis thaliana (Mouse-ear cress); PEX6 (Q8RY16) - Peroxisomal ATPase PEX6 - Arabidopsis thaliana (Mouse-ear cress); PEX7 (Q9LP54) - Peroxisomal targeting signal type 2 receptor - Arabidopsis thaliana (Mouse-ear cress); PEX10 (Q9SYU4) - Peroxisome biogenesis factor 10 - Arabidopsis thaliana (Mouse-ear cress) - 2 TMS - Peroxisome membrane / Peripheral membrane protein; PEX11A (Q9FZF1) - Peroxisomal membrane protein 11A - Arabidopsis thaliana (Mouse-ear cress) - 3 TMS - Peroxisome membrane / Multi-pass membrane protein; PEX12 (Q9M841) - Peroxisome biogenesis protein 12 - Arabidopsis thaliana (Mouse-ear cress) - 4 TMS - Peroxisome membrane / Multi-pass membrane protein; PEX13 (Q9SRR0) - Peroxisomal membrane protein 13 - Arabidopsis thaliana (Mouse-ear cress); PEX14 (Q9FE40) - Peroxisomal membrane protein PEX14 - Arabidopsis thaliana (Mouse-ear cress) - 2 TMS; PEX4 (O81765) - Pollen-specific leucine-rich repeat extensin-like protein 4 - Arabidopsis thaliana (Mouse-ear cress) - 2 TMS - Secreted; PEX1 (Q9LJ64) - Pollen-specific leucine-rich repeat extensin-like protein 1 - Arabidopsis thaliana (Mouse-ear cress) - 2 TMS - Secreted; PEX2 (Q9XIB6) - Pollen-specific leucine-rich repeat extensin-like protein 2 - Arabidopsis thaliana (Mouse-ear cress) - 1 TMS - Secreted; PEX3 (Q9XIL9) - Pollen-specific leucine-rich repeat extensin-like protein 3 - Arabidopsis thaliana (Mouse-ear cress) - 1 TMS - Secreted
Structures: 6QWN, 6TME
PMIDs: 11130712, 12644681, 16242667, 10617197, 10617198, 17147637, 11130714, 14745029, 10961948, 11910074, 14593172, 12883010, 16636080, 17220199, 11130713, 14993207, 19376835, 9628582, 10907853

Glycosomal membrane protein insertion apparatus. Two proteins included in the system are PEX14 and PEX19 which target to the peroxisome in several other organisms, but in T. brucei, they target to the glycosome. By contrast, PEX10 and PEX12 are involved in targetting to the peroxisome (Saveria et al. 2007). Altogether, PEX1, 2, 5, 6, 10, 11, 12, 14, 16, and 19 have been identified in T. brucei and are listed here. Inhibitors of PEX14 block protein import into glycosomes and kill Trypanosma parasites (Dawidowski et al. 2017). The glycosomal membrane-associated Leishmania donovani protein PEX14, which plays a crucial role in protein import from the cytosol to the glycosomal matrix, consists of three domains: an N-terminal domain where the signalling molecule binds, a transmembrane domain and an 84-residue coiled-coil domain (CC) that is responsible for oligomerization. CCs are versatile domains that participate in a variety of functions including supramolecular assembly, cellular signalling and transport (Shakya and Pratap 2020). Bioinformatic analyses indicate that the N-terminal region of TbPEX11 contains an amphiphilic helix and several putative TOM20 recognition motifs. Thus, the extreme N-terminal region of TbPEX11 contains a cryptic N-terminal signal that directs PEX11 to the mitochondrion if its glycosomal transport is blocked (Krishna et al. 2023).
Example: Peroxisome/glycosome protein insertion apparatus of Trypanosoma brucei brucei Pex1, 911 aas Pex2, 332 aas Pex5, 655 aas Pex6, 982 aas Pex10, 298 aas Pex11, 218 aas Pex12, 395 aas Pex14, 366 aas Pex16, 453 aas Pex19, 285 aas
Substrates: protein polypeptide chain
Proteins: Q8IEW2 - Peroxin 14 - Trypanosoma brucei brucei; Tb09.211.3300 (Q38DH6) - Putative uncharacterized protein - Trypanosoma brucei brucei (strain 927/4 GUTat10.1); Tb927.3.2340 (Q582U7) - Peroxin-2 - Trypanosoma brucei brucei (strain 927/4 GUTat10.1) - 2 TMS; Q9U7C3 - Peroxisome targeting signal 1 receptor PEX5 - Trypanosoma brucei; Q38IE1 - PEX6 - Trypanosoma brucei - 1 TMS; Q38IE0 - PEX10 - Trypanosoma brucei - 4 TMS; Tb11.01.3370 (Q383C6) - Glycosomal membrane protein, putative - Trypanosoma brucei brucei (strain 927/4 GUTat10.1) - 4 TMS; Q38ID9 - PEX12 - Trypanosoma brucei - 2 TMS; PEX14 (Q38CL4) - Glycosomal membrane protein PEX14 - Trypanosoma brucei brucei (strain 927/4 GUTat10.1); Tb09.160.4700 (Q38ET6) - Putative uncharacterized protein - Trypanosoma brucei brucei (strain 927/4 GUTat10.1) - 4 TMS
Structures: 5AON, 5L87, 5L8A, 5MMC, 5N8V, 5OML, 6RT2, 6S6R, 6S7M, 6S9Y, 6SPT, 1HXI, 3CVL, 3CVN

The peroxysomal protein import translocon
Example: Peroxysomal protein import translocon of Leishmania major Glycosome import protein (Q4Q9L4) Peroxisomal targeting signal-2 receptor (Q4VQ66) Putative peroxin 13 (Q4QDL4) Putative peroxin 14 (Q4QBZ9) Putative peroxisome assembly protein (Q4QD90) RING finger protein (Q95ZB8) Putative glycosomal membrane protein (Q4Q838) [Euglenozoa]
Substrates: protein polypeptide chain
Proteins: PEX2 (Q4Q9L4) - Glycosome import protein - Leishmania major - 2 TMS; PEX7 (Q4VQ66) - Glycosomal targeting signal 2 receptor - Leishmania major; PEX13 (Q4QDL4) - Putative peroxin 13 - Leishmania major - 4 TMS; PEX14 (Q4QBZ9) - Glycosomal membrane protein PEX14 - Leishmania major; LMJF_19_1250 (Q4QD90) - Putative peroxisome assembly protein - Leishmania major - 2 TMS; LMJF_25_2290 (Q95ZB8) - RING finger protein - Leishmania major; LMJF_28_2260 (Q4Q838) - Putative glycosomal membrane protein - Leishmania major - 5 TMS

The peroxisome complex for protein import into peroxisomes (Kiel et al. 2006).
Example: Peroxin complex of Saccharomyces cerevisiae PEX1 (P24004) PEX2 (P32800) PEX3 (P28795) PEX4 (P29340) PEX5 (P35056) PEX6 (P33760) PEX7 (P39108) PEX8 (P53248) PEX10 (Q05568) PEX11 (Q12462) PEX12 (Q04370) PEX13 (P80667) PEX14 (P53112) PEX15 (Q08215) PEX17 (P40155) PEX18 (P38855) PEX19 (Q07418) PEX21 (P50091) PEX22 (P39718) PEX23 (Q06169) PEX23-like (P40031) PEX24 (P38848) PEX25 (Q02969) PEX27 (Q08580) PEX28 (P38848) PEX29 (Q03370) PEX30 (Q06169) PEX31 (P53203) PEX32 (P38292) PEX34 (P25584) [Yeast]
Substrates: protein polypeptide chain
Proteins: PEX1 (P24004) - Peroxisomal ATPase PEX1 - Saccharomyces cerevisiae (strain ATCC 204508 / S288c) (Baker's yeast); PEX2 (P32800) - Peroxisomal biogenesis factor 2 - Saccharomyces cerevisiae (strain ATCC 204508 / S288c) (Baker's yeast) - 2 TMS; PEX3 (P28795) - Peroxisomal biogenesis factor 3 - Saccharomyces cerevisiae (strain ATCC 204508 / S288c) (Baker's yeast) - 1 TMS - Peroxisome membrane / Single-pass membrane protein; PEX4 (P29340) - Ubiquitin-conjugating enzyme E2 PEX4 - Saccharomyces cerevisiae (strain ATCC 204508 / S288c) (Baker's yeast) - Peroxisome; PEX5 (P35056) - Peroxisomal targeting signal receptor - Saccharomyces cerevisiae (strain ATCC 204508 / S288c) (Baker's yeast); PEX6 (P33760) - Peroxisomal ATPase PEX6 - Saccharomyces cerevisiae (strain ATCC 204508 / S288c) (Baker's yeast); PEX7 (P39108) - Peroxisomal targeting signal 2 receptor - Saccharomyces cerevisiae (strain ATCC 204508 / S288c) (Baker's yeast); PEX8 (P53248) - Peroxisomal biogenesis factor 8 - Saccharomyces cerevisiae (strain ATCC 204508 / S288c) (Baker's yeast); PEX10 (Q05568) - Peroxisome biogenesis factor 10 - Saccharomyces cerevisiae (strain ATCC 204508 / S288c) (Baker's yeast) - 4 TMS; PEX11 (Q12462) - Peroxisomal membrane protein PMP27 - Saccharomyces cerevisiae (strain ATCC 204508 / S288c) (Baker's yeast) - 3 TMS - Peroxisome membrane / Peripheral membrane protein; PEX12 (Q04370) - Peroxisome assembly protein 12 - Saccharomyces cerevisiae (strain ATCC 204508 / S288c) (Baker's yeast) - 2 TMS; PEX13 (P80667) - Peroxisomal membrane protein PEX13 - Saccharomyces cerevisiae (strain ATCC 204508 / S288c) (Baker's yeast) - 4 TMS; PEX14 (P53112) - Peroxisomal membrane protein PEX14 - Saccharomyces cerevisiae (strain ATCC 204508 / S288c) (Baker's yeast) - 1 TMS; PEX15 (Q08215) - Peroxisomal membrane protein PEX15 - Saccharomyces cerevisiae (strain ATCC 204508 / S288c) (Baker's yeast) - 2 TMS; PEX17 (P40155) - Peroxisomal membrane protein PEX17 - Saccharomyces cerevisiae (strain ATCC 204508 / S288c) (Baker's yeast) - 1 TMS; PEX18 (P38855) - Peroxisomal membrane protein PEX18 - Saccharomyces cerevisiae (strain ATCC 204508 / S288c) (Baker's yeast); PEX19 (Q07418) - Peroxisomal membrane protein import receptor PEX19 - Saccharomyces cerevisiae (strain ATCC 204508 / S288c) (Baker's yeast) - Cytoplasm / Lipid-anchor / Cytoplasmic side; PEX21 (P50091) - Peroxisomal protein PEX21 - Saccharomyces cerevisiae (strain ATCC 204508 / S288c) (Baker's yeast); PEX22 (P39718) - Ubiquitin-conjugating enzyme E2 enzyme activator PEX22 - Saccharomyces cerevisiae (strain ATCC 204508 / S288c) (Baker's yeast) - 1 TMS; PEX30 (Q06169) - Peroxisomal membrane protein PEX30 - Saccharomyces cerevisiae (strain ATCC 204508 / S288c) (Baker's yeast) - 6 TMS; SPO73 (P40031) - Sporulation-specific protein 73 - Saccharomyces cerevisiae (strain ATCC 204508 / S288c) (Baker's yeast); PEX28 (P38848) - Peroxisomal membrane protein PEX28 - Saccharomyces cerevisiae (strain ATCC 204508 / S288c) (Baker's yeast) - 3 TMS; PEX25 (Q02969) - Peroxisomal membrane protein PEX25 - Saccharomyces cerevisiae (strain ATCC 204508 / S288c) (Baker's yeast); PEX27 (Q08580) - Peroxisomal membrane protein PEX27 - Saccharomyces cerevisiae (strain ATCC 204508 / S288c) (Baker's yeast) - 2 TMS - Peroxisome membrane / Peripheral membrane protein; PEX29 (Q03370) - Peroxisomal membrane protein PEX29 - Saccharomyces cerevisiae (strain ATCC 204508 / S288c) (Baker's yeast) - 4 TMS; PEX31 (P53203) - Peroxisomal membrane protein PEX31 - Saccharomyces cerevisiae (strain ATCC 204508 / S288c) (Baker's yeast) - 5 TMS; PEX32 (P38292) - Peroxisomal membrane protein PEX32 - Saccharomyces cerevisiae (strain ATCC 204508 / S288c) (Baker's yeast) - 4 TMS; PEX34 (P25584) - Peroxisomal membrane protein PEX34 - Saccharomyces cerevisiae (strain ATCC 204508 / S288c) (Baker's yeast) - 3 TMS
Structures: 2Y9M, 2Y9P, 4BWF, 3W15, 1N5Z, 2V1R, 1JQQ, 1NM7, 5VXV
PMIDs: 1326082, 9169869, 17322287, 1894692, 9169867, 14562106, 18407956, 9418908, 10637226, 12876220, 12748633, 14562095, 12775844, 15133130, 16009135, 16087670, 16791427, 16520372, 16551610, 16679311, 17330950

Protein: UL36 (P10220) - Large tegument protein deneddylase - Human herpesvirus 1 (strain 17) (HHV-1) (Human herpes simplex virus 1)

This is The Peroxisomal Protein Importer (PPI) Family (TC 3.A.20).